Automatic matches of the figure's words to Homo sapiens gene names (unchecked): APP, BRCA2, POLK

Caption: A highlight pathway map of BA against HTS
Paper: Delivered baicalein immunomodulatory hydrogel with dual properties of pH-responsive and anti-infection orchestrates pro-regenerative response of macrophages for enhanced hypertrophic scars therapy. Fengqing Shang, et al. Mater Today Bio. 2025 Oct;34(NA). PMC12355094, F7
Pathway figure: Delivered baicalein immunomodulatory hydrogel with dual properties of pH-responsive and anti-infection orchestrates pro-regenerative response of macrophages for enhanced hypertrophic scars therapy
